Relations of Homo sapiens GDNF in Comparative Toxicogenomics Database, through Pathway Commons
Gene-to-gene relations here were derived automatically, often by joining two papers through a shared chemical. They need not mean that one gene acts on the other.

GDNF catalyses a step that precedes the step catalysed by COMT [PMID 11160877, 12213621]; MAOA [PMID 12213621, 26721607]; MAOB [PMID 12213621, 26721607, 30036687]; SCT [PMID 12213621, 16168596]; SULT1A1 [PMID 10623578, 12213621]; SULT1A3 [PMID 10623578, 11181495, 12213621, 14570759, 19646966].
GDNF changes the state of CACNA1C [PMID 36565944]; CASP3 [PMID 12213621, 15198987, 17603292]; CREB1 [PMID 10915780, 11002419, 36565944]; CREBBP [PMID 36565944]; DRD1 [PMID 12213621, 12887611, 15985612]; DRD2 [PMID 12213621, 19439595]; DRD3 [PMID 12213621, 30102254, 31323226]; DRD4 [PMID 12213621, 30102254, 31323226]; EZH2 [PMID 36565944]; GCLC [PMID 12213621, 23377617]; HTR3A [PMID 12213621, 17360702]; HTR3B [PMID 12213621, 17360702]; INS [PMID 12213621, 18645345]; MAPT [PMID 12213621, 16180106]; NR4A1 [PMID 36565944]; PARP1 [PMID 12213621, 15198987, 17603292, 19410601, 22987761, 23377617]; PTK2 [PMID 10208419, 12213621, 15657578, 16153436, 17136323, 18194434 and 3 more]; SLC18A2 [PMID 7912402, 12213621]; SOD1 [PMID 12213621, 23612299].
GDNF controls expression of CNTN1 [PMID 33713149]; DLG4 [PMID 33713149]; E2F2 [PMID 33713149]; FOXM1 [PMID 33713149]; FZD10 [PMID 33713149]; GABRA2 [PMID 33713149]; GFAP [PMID 33713149]; GLI1 [PMID 33713149]; GRIA2 [PMID 33713149]; GRIN1 [PMID 33713149]; GRIN2A [PMID 33713149]; GRIN2B [PMID 33713149]; HES3 [PMID 33713149]; HOXB1 [PMID 33713149]; INHBE [PMID 33713149]; LEF1 [PMID 33713149]; MAP2 [PMID 33713149]; NR4A1 [PMID 36565944]; RBFOX3 [PMID 33713149]; S100B [PMID 33713149]; SCN2A [PMID 33713149]; SLC17A6 [PMID 33713149]; SLC17A7 [PMID 33713149]; TERT [PMID 33713149]; TUBB3 [PMID 33713149].
GDNF has its expression controlled by NOG [PMID 27188386].
GDNF has its state changed by ALDH1A1 [PMID 16849523, 27793605]; ALDH1A2 [PMID 10862743, 12547725, 16166285, 16368932, 16818722, 16849523 and 4 more]; ALDH1A3 [PMID 16207763, 16836633, 16849523, 17473173, 17526768, 18831967 and 1 more]; AMPD2 [PMID 25496463, 34070360]; CYP26A1 [PMID 16849523, 18059332]; CYP26B1 [PMID 16849523, 29379198]; HCAR2 [PMID 16386710, 16849523]; HCAR3 [PMID 16386710, 16849523]; HMOX1 [PMID 16849523, 21660147]; PPARG [PMID 16849523]; PTGDS [PMID 16386710, 16849523]; PTGS1 [PMID 16386710, 16849523]; RDH10 [PMID 16849523, 16982809]; SDR16C5 [PMID 16849523, 27793605]; SLC29A1 [PMID 9396714, 11179696, 21283641, 28041785, 34070360]; SLC29A2 [PMID 9396714, 34070360].
GDNF is affected by 2-palmitoylglycerol [PMID 37199045]; Arsenic Trioxide [PMID 20458559]; CGP 52608 [PMID 28238834]; Mazindol [PMID 19647008]; N(alpha)-methyl-L-tryptophan [PMID 31054353]; N-Nitrosopyrrolidine [PMID 32234424]; N-acetyl-L-cysteine [PMID 26138014]; N-methyl-4-phenylpyridinium [PMID 27432061, 27796870, 28268219]; O-methyleugenol [PMID 32234424]; S-(1,2-dichlorovinyl)-L-cysteine [PMID 35811015]; adenosine [PMID 34070360]; aflatoxin B1 [PMID 21641981, 32234424]; all-trans-retinoic acid [PMID 16849523, 34742744]; arsenite(3-) [PMID 23974009]; benzo[a]pyrene [PMID 22316170, 27901495, 32234424]; benzo[a]pyrene diol epoxide I [PMID 20382639]; bis(2-ethylhexyl) phthalate [PMID 31163220]; bisphenol A [PMID 27271280]; butanal [PMID 26079696]; cadmium dichloride [PMID 26138014]; chondroitin sulfate; cisplatin [PMID 33545341]; cordycepin [PMID 34070360]; dermatan sulfate; diallyl trisulfide [PMID 34995734].
GDNF is affected by dorsomorphin [PMID 27188386]; doxorubicin [PMID 30031762]; echinacoside [PMID 27432061]; ethylparaben [PMID 37690743]; flame retardant [PMID 27219277]; gold molecular entity [PMID 34973136]; manganese(II) chloride [PMID 27913844]; methylmercury chloride [PMID 36565944]; nickel sulfate [PMID 22714537]; paraquat [PMID 21688324, 29454966]; phenylmercury acetate [PMID 26272509, 27188386]; potassium chromate [PMID 22714537]; puerarin [PMID 27796870]; rasagiline [PMID 14687604]; silicon dioxide [PMID 23806026, 34973136]; sodium arsenite [PMID 16014739, 29301061, 37682722]; sulfasalazine [PMID 14687604]; titanium dioxide [PMID 34973136]; tris(2-butoxyethyl) phosphate [PMID 29024780]; vanoxerine [PMID 19647008]; zinc sulfate [PMID 12756304].
GDNF is in a complex with RORA.